# YBX1 (Y-box binding protein 1) (part 1 of 2)

Organism: Homo sapiens
Source: HTRIdb
Content: experimentally verified transcription factor binding to human genes, grouped by technique and paper

Chromatin Immunoprecipitation coupled with deep sequencing, PMID 19151767 (5951):
348035 388022 400454 400576 400870 400926 400965 401044 401045 401052 401410 401459 440049 440200 440865 440867 641737 642316 643721 644083 644975 646748 A4GNT AAAS AADAT
AAK1 AANAT AAR2 AARS2 AASDH AATF ABCA1 ABCA12 ABCA4 ABCA5 ABCA7 ABCC10 ABCC3 ABCC5 ABCC8 ABCD2 ABCG1 ABCG2 ABCG8 ABHD1 ABHD12B ABHD4 ABLIM1 ABR ABRA
ABTB2 ABTB3 ACADS ACAP1 ACAP2 ACAT1 ACAT2 ACBD7 ACCS ACE ACER1 ACER2 ACKR1 ACKR5 ACO1 ACOT11 ACOT7 ACOT9 ACOX2 ACOX3 ACP3 ACP5 ACP7 ACRBP ACRV1
ACSBG1 ACSBG2 ACSL5 ACSS3 ACTA1 ACTC1 ACTL10 ACTL6A ACTL7B ACTR3 ACTR5 ACTR6 ACTR8 ACVR2B ACVRL1 ACYP1 ACYP2 ADA ADA2 ADAM10 ADAM12 ADAM22 ADAM23 ADAM32 ADAMTS1
ADAMTS10 ADAMTS14 ADAMTS15 ADAMTS18 ADAMTS2 ADAMTS3 ADAMTS6 ADAMTS7 ADAMTS9 ADAMTSL1 ADAMTSL4-AS1 ADAP2 ADAR ADCK5 ADCY1 ADCY3 ADCY4 ADCY6 ADCY8 ADCY9 ADCYAP1 ADD2 ADGRA3 ADGRB2 ADGRD1
ADGRE2 ADGRE5 ADGRF2P ADGRF4 ADGRG4 ADGRL1 ADGRL2 ADGRV1 ADH1C ADH5 ADI1 ADIPOQ ADIRF ADM ADM2 ADNP2 ADO ADORA3 ADPGK ADPRS ADRA1B ADRA1D ADRA2A ADRB1 ADSS2
ADTRP AEN AFF3 AFG1L AFG2B AGBL2 AGER AGFG1 AGFG2 AGGF1 AGK AGMAT AGMO AGPAT3 AGPAT4-IT1 AGR2 AGTRAP AGXT AHCY AHDC1 AHNAK AHSG AICDA AIF1 AIF1L
AIM2 AJUBA AK5 AK9 AKAP1 AKAP10 AKAP11 AKAP13 AKAP4 AKAP7 AKAP9 AKIRIN1 AKIRIN2 AKNAD1 AKR1E2 AKR7A3 AKR7L AKT2 AKT3 ALAD ALAS1 ALCAM ALDH1A3 ALDH1L1 ALDH2
ALDH3B2 ALDH7A1 ALDOA ALDOC ALG1 ALG10 ALG10B ALG6 ALG8 ALK ALKBH3 ALKBH6 ALKBH8 ALLC ALOX12 ALOX15B ALOX5AP ALOXE3 ALPI ALPK1 ALPK2 ALPP ALX4 AMBN AMBP
AMBRA1 AMER2 AMHR2 AMOTL2 AMPD2 AMPD3 AMPH AMZ1 AMZ2 ANAPC10 ANAPC15 ANAPC1P2 ANAPC4 ANAPC7 ANGEL1 ANGEL2 ANGPT2 ANGPT4 ANGPTL4 ANK1 ANK3 ANKK1 ANKRD11 ANKRD13D ANKRD29
ANKRD37 ANKRD40 ANKRD46 ANKRD54 ANKRD6 ANKRD60 ANKRD7 ANKS6 ANLN ANO1 ANP32A ANP32B ANPEP ANTXR1 ANXA4 ANXA5 ANXA6 AOAH AOC1 AOC2 AOC3 AOPEP AP1G2 AP1M1 AP1M2
AP1S1 AP2M1 AP2S1 AP3B1 AP3B2 AP5S1 AP5Z1 APBA2 APCDD1L APEX2 APH1B APLNR APLP1 APLP2 APMAP APOA1 APOA5 APOB APOBEC2 APOBEC3A APOBEC3B APOBEC3D APOBEC3F APOBEC4 APOE
APOL3 APOL4 APP APRG1 APTX AQP10 AQP3 AQP5 AQP6 AQP9 AR ARAP1 ARF3 ARF4 ARHGAP10 ARHGAP19 ARHGAP20 ARHGAP22 ARHGAP24 ARHGAP25 ARHGAP27 ARHGAP29 ARHGAP39 ARHGAP44 ARHGAP5
ARHGAP6 ARHGEF10L ARHGEF12 ARHGEF17 ARHGEF19 ARHGEF2 ARHGEF26 ARHGEF3 ARHGEF35 ARHGEF38 ARHGEF4 ARHGEF6 ARID1A ARID3B ARID3C ARK2C ARL15 ARL2BP ARL4D ARL5A ARL6 ARL6IP5 ARMC10 ARMC12 ARMC3
ARMC8 ARMCX5 ARNT2 ARPC2 ARR3 ARRB2 ARRDC2 ARRDC4 ARSA ARSB ARSG ARSH ART4 ARTN ARX ASAH2 ASAP3 ASB12 ASB14 ASB15 ASB16 ASB5 ASCC2 ASCC3 ASCL1
ASCL4 ASGR1 ASH1L ASH2L ASIC1 ASIC2 ASIP ASL ASPHD2 ASPNAT ASPRV1 ASRGL1 ASS1 ATAD2 ATAD3C ATAT1 ATF3 ATF7IP ATG4C ATN1 ATOH1 ATOH7 ATOH8 ATOSB ATP10A
ATP11A ATP11AUN ATP11B ATP12A ATP13A1 ATP13A2 ATP1A3 ATP1A4 ATP1B2 ATP1B3 ATP23 ATP2A3 ATP2B3 ATP4A ATP5F1B ATP5MC1 ATP5MG ATP6V0A1 ATP6V0A4 ATP6V0B ATP6V1C2 ATP6V1E2 ATP6V1F ATP6V1H ATP8A2
ATP8B2 ATP8B4 ATP9B ATPAF1 ATRX ATXN7L1 ATXN7L2 AUH AURKB AVIL AVPR1B AWAT2 AZI2 B2M B3GALNT1 B3GALT1 B3GALT4 B3GAT1 B3GAT2 B3GNT5 B3GNT7 B3GNT9 B4GALNT2 B4GALT1 B4GALT6
B9D1 B9D2 BACE1 BACE2 BACH1 BACH2 BANF2 BANP BARHL1 BATF2 BAZ2A BBC3 BBS1 BBS2 BBS5 BBX BCAP29 BCAS2 BCAS4 BCAT1 BCAT2 BCKDK BCL2L14 BCL6 BCL6B
BCLAF1 BCR BCRP2 BDKRB1 BDNF BEND4 BEND6 BEND7 BEST2 BEST3 BFSP2 BHLHE22 BHLHE41 BICD1 BICD2 BICRA BIN3 BIN3-IT1 BIRC3 BKGD BLCAP BLMH BLNK BLOC1S1 BLTP3B
BLVRA BMAL1 BMF BMP10 BMP15 BMP4 BMPER BMS1 BMX BNIP1 BNIPL BOC BOD1 BOD1L1 BOK BOLA1 BOLA3 BORCS5 BORCS6 BORCS7 BPESC1 BPI BPIFA1 BPIFA3 BPIFB1
BPIFB3 BPIFB4 BPIFC BPTF BRCA1 BRCA2 BRD2 BRD4 BRINP1 BRINP2 BRINP3 BRK1 BRS3 BSDC1 BSG BSN BSND BSPRY BTBD3 BTBD8 BTG2 BTK BTN2A2 BTN3A3 BTNL3
BTRC BUB3 C10orf55 C10orf62 C10orf71 C10orf88 C10orf90 C10orf95 C11orf42 C11orf58 C12orf42 C12orf43 C14orf132 C14orf39 C15orf32 C15orf40 C16orf46 C16orf78 C17orf58 C19orf48P C1GALT1C1 C1orf210 C1orf52 C1orf56 C1orf94
C1QB C1QL1 C1QL2 C1QL3 C1QL4 C1QTNF3 C1QTNF9 C1RL C20orf141 C20orf144 C20orf203 C20orf204 C20orf96 C21orf91 C22orf31 C2CD2 C2CD2L C2CD4B C2CD5 C2orf42 C3orf22 C3orf52 C3orf62 C4A C4B
C4BPA C5orf15 C5orf34 C5orf46 C6 C6orf47 C7orf33 C8B C8orf17 C8orf48 C8orf74 C8orf82 C9orf40 CA1 CA13 CA3 CA4 CA5A CA5B CA8 CA9 CABLES1 CABP1 CABP2 CABP5
CABS1 CABYR CACHD1 CACNA1B CACNA1C CACNA1D CACNA1E CACNA1G CACNA2D1 CACNA2D3 CACNB2 CACNG1 CACNG2 CACNG3 CACNG4 CACNG5 CACNG6 CACNG7 CACYBP CADM3 CADM4 CADPS2 CALB1 CALB2 CALCA
CALCB CALCOCO1 CALCR CALD1 CALHM1 CALHM5 CALM1 CALML4 CAMK1 CAMK1G CAMK2B CAMK4 CAMKK1 CAMKK2 CAMLG CAMP CAMSAP1 CAMTA2 CAND1 CANT1 CAPG CAPN10 CAPN11 CAPN13 CAPN2
CAPN3 CAPN5 CAPN6 CAPN9 CAPNS2 CAPRIN2 CAPZB CARD14 CARD16 CARHSP1 CARMIL3 CASK CASKIN1 CASP1 CASP14 CASP7 CASP8AP2 CASQ1 CASQ2 CATSPER1 CATSPER2 CATSPER3 CATSPER4 CATSPERB CATSPERG
CATSPERT CAVIN2 CBL CBLB CBLL1 CBLL2 CBX6 CBX8 CC2D1B CC2D2B CCAR2 CCDC102A CCDC107 CCDC12 CCDC120 CCDC134 CCDC146 CCDC15 CCDC167 CCDC17 CCDC170 CCDC171 CCDC185 CCDC190 CCDC196
CCDC26 CCDC33 CCDC34 CCDC42 CCDC43 CCDC50 CCDC57 CCDC60 CCDC63 CCDC66 CCDC68 CCDC71 CCDC73 CCDC74B CCDC8 CCDC80 CCDC9 CCDC90B CCDC97 CCER1 CCK CCKBR CCL13 CCL17 CCL18
CCL19 CCL2 CCL20 CCL21 CCL22 CCL24 CCL25 CCL27 CCL28 CCL3 CCL3L1 CCL3L3 CCL4 CCL4L1 CCL4L2 CCL8 CCM2 CCN1 CCN3 CCN4 CCN5 CCN6 CCNB1 CCNB3 CCNC
CCND2 CCNDBP1 CCNG2 CCNH CCNJL CCNL2 CCR1 CCR5 CCR6 CCR9 CCRL2 CCSER2 CCT4 CCT8 CD101 CD14 CD160 CD164L2 CD177 CD180 CD2 CD200R1 CD207 CD209 CD22
CD226 CD244 CD276 CD2BP2 CD300E CD300LB CD34 CD38 CD4 CD40 CD52 CD53 CD59 CD6 CD63 CD68 CD70 CD72 CD81 CD82 CD86 CD93 CD99L2 CDADC1 CDC14B
CDC23 CDC27 CDC42BPG CDC42EP2 CDC42EP3 CDC5L CDC6 CDC7 CDCA7 CDCP1 CDCP2 CDH1 CDH13 CDH22 CDH23 CDH24 CDH26 CDH3 CDH4 CDH5 CDH7 CDIPT CDK10 CDK16 CDK2AP1
CDK2AP2 CDK4 CDK5RAP2 CDK5RAP3 CDK7 CDK8 CDKAL1 CDKL1 CDKL5 CDKN1A CDO1 CDR1 CDRT4 CDS1 CDV3 CDX1 CEACAM19 CEACAM20 CEBPB CEBPE CELA1 CELA3A CELA3B CELF1 CELF2
CELF2-AS1 CELF3 CELSR2 CEMIP CEMIP2 CENPA CENPC CENPH CENPQ CENPT CENPV CEP128 CEP152 CEP192 CEP20 CEP41 CEP57L1 CEP68 CEP83 CER1 CERK CERKL CERS5 CES5A CETN1
CFAP107 CFAP141 CFAP157 CFAP184 CFAP20 CFAP20DC CFAP251 CFAP45 CFAP47 CFAP53 CFAP58 CFAP65 CFAP68 CFAP69 CFAP91 CFC1 CFDP1 CFTR CGB1 CGB2 CGB3 CGB5 CGB8 CH25H CHAC2
CHAD CHCHD3 CHD1 CHD3 CHD4 CHI3L1 CHI3L2 CHIA CHIC2 CHM CHMP2A CHMP4C CHMP7 CHN2 CHORDC1 CHRM2 CHRM4 CHRNA6 CHRNA9 CHRNB1 CHRNE CHST13 CHST15 CHST4 CHST5
CHST8 CHSY3 CHUK CIAPIN1 CIART CIB4 CIC CIDEA CILP CIMAP1D CIMIP1 CIMIP4 CITED2 CITED4 CKAP2 CKAP5 CKS2 CLASP1 CLCA1 CLCA2 CLCN1 CLCN4 CLCNKB CLDN1 CLDN10
CLDN14 CLDN15 CLDN16 CLDN17 CLDN18 CLDN4 CLDN5 CLDN7 CLDN8 CLDN9 CLDND1 CLEC10A CLEC11A CLEC17A CLEC18C CLEC2A CLEC2D CLEC3A CLEC3B CLEC4A CLEC4C CLEC4D CLEC4F CLEC4M CLEC9A
CLIC5 CLK3 CLK4 CLN5 CLN6 CLN8 CLNK CLPP CLPSL2 CLPX CLSPN CLSTN1 CLSTN2 CLTA CLTB CLTC CLU CLUL1 CLVS1 CLVS2 CLXN CLYBL CMBL CMC1 CMKLR1
CMSS1 CMTM1 CMTM2 CMTM3 CMTM4 CMTM6 CNFN CNGA2 CNGA3 CNGA4 CNIH3 CNN3 CNNM2 CNNM4 CNOT1 CNOT4 CNOT6 CNOT8 CNPY2 CNPY3 CNR1 CNRIP1 CNTD1 CNTN1 CNTN2
CNTN4 CNTNAP5 CNTRL COA1 COASY COBL COG2 COL13A1 COL15A1 COL16A1 COL17A1 COL18A1 COL1A2 COL22A1 COL23A1 COL27A1 COL28A1 COL5A1 COL6A1 COL6A2 COL8A1 COL9A1 COL9A2 COLEC10 COLEC11
COLEC12 COLGALT2 COLQ COMMD4 COMMD9 COMP COPS3 COPS4 COPS5 COPS7B COPS9 COPZ1 COPZ2 COQ10A COQ3 COQ5 COQ9 CORO1C CORO2A CORO2B CORT COX14 COX16 COX18 COX6A1
COX6C COX7A1 COX7A2 COX7A2L COXFA4 COXFA4L2 COXFA4L3 CPA2 CPA3 CPA4 CPA6 CPAMD8 CPD CPEB1 CPEB4 CPED1 CPLX2 CPNE1 CPNE2 CPNE3 CPOX CPQ CPT1A CPT1B CPVL
CPZ CRACR2A CRADD CRB3 CREB3L1 CREBBP CREBL2 CREBZF CREG1 CREM CRH CRHR1 CRIP3 CRIPTO CRMA CRMP1 CRNN CROCC CRX CRY1 CRY2 CRYBA2 CRYBG2 CRYBG3 CRYGB
CRYGC CRYGN CS CSE1L CSF1 CSF1R CSGALNACT1 CSH1 CSH2 CSHL1 CSMD2 CSMD3 CSNK1E CSNK1G1 CSNK1G3 CSNK2B CSPG5 CSRNP2 CSRNP3 CSRP1 CSRP3 CST1 CST11 CST2 CST3
CST4 CST8 CST9L CSTA CSTF2T CSTF3 CSTL1 CTBP2 CTCFL CTDSPL2 CTH CTLA4 CTNNA2 CTNND2 CTRC CTSC CTSE CTSO CTSZ CTTN CUEDC1 CUL2 CUL4B CUZD1 CWC25
CX3CL1 CXADR CXCL13 CXCL17 CXCL5 CXCL6 CXCL8 CXCR4 CXCR6 CXXC1 CXXC4 CYB561 CYB561D1 CYB5B CYB5R1 CYB5R2 CYB5R4 CYBC1 CYCS CYGB CYP11A1 CYP11B1 CYP11B2 CYP1A1 CYP1A2
CYP1B1-AS1 CYP20A1 CYP26A1 CYP27C1 CYP2C18 CYP2D6 CYP2E1 CYP2F1 CYP2J2 CYP2U1 CYP3A4 CYP3A5 CYP3A7 CYP4B1 CYP4F12 CYP4F22 CYP4F3 CYRIB CYSLTR1 CYSTM1 CYYR1 DAAM1 DAB1 DAB2IP DACH1
DACH2 DACT1 DACT3 DAD1 DAGLB DAND5 DAO DAP DAPK1 DAPK2 DAPK3 DAPP1 DAW1 DAZAP1 DAZL DBH DBN1 DBNL DBP DBX1 DCAF1 DCAF4 DCAF4L2 DCAF5 DCAF8L1
DCANP1 DCBLD2 DCC DCD DCDC2 DCHS1 DCHS2 DCLK1 DCLK2 DCLRE1C DCP1B DCP2 DCTD DCTN1 DCTN4 DCTN6 DCUN1D1 DCXR DDAH2 DDC DDHD2 DDI1 DDI2 DDIT4L DDOST
DDR1 DDR2 DDX1 DDX17 DDX21 DDX23 DDX27 DDX4 DDX43 DDX46 DDX47 DDX53 DDX56 DDX6 DEDD DEF6 DEFA3 DEFA4 DEFB1 DEFB119 DEFB127 DEFB136 DENND1A DENND1B DENND1C
DENND2A DENND2B DENND2C DENND2D DENND3 DENND5B DEPDC5 DEPDC7 DESI2 DFFA DGAT2 DGKD DGKG DGKI DGKK DGKZ DGUOK DHCR24 DHDDS DHDH DHPS DHRS12 DHRS13 DHRS3 DHRS4
DHRS4L2 DHX15 DHX16 DHX36 DHX57 DHX8 DIP2B DIP2C-AS1 DIPK1A DIS3L2 DIXDC1 DKC1 DKK1 DKK2 DLAT DLC1 DLG2 DLGAP4 DLGAP5 DLL3 DLX1 DLX4 DLX5 DMAC2 DMAP1
DMBT1 DMC1 DMKN DMRTB1 DMRTC1 DMTF1 DMWD DMXL1 DMXL2 DNAAF11 DNAAF5 DNAH10 DNAH2 DNAH6 DNAH8 DNAH9 DNAI3 DNAJA2 DNAJB5 DNAJB8 DNAJC1 DNAJC13 DNAJC18 DNAJC22 DNAJC28
DNAJC5B DNAJC6 DNAJC9 DNAL4 DNASE1L3 DND1 DNHD1 DNM2 DNMT3A DNMT3B DNPEP DNPH1 DNTT DOC2B DOCK11 DOCK3 DOCK9 DOK2 DOK3 DOK4 DOK5 DOLPP1 DORIP1 DPAGT1 DPEP2
DPEP3 DPF1 DPH1 DPH5 DPP10 DPP6 DPP8 DPPA4 DPY19L2 DPY19L2P2 DRAM1 DRC11 DRD1 DRD2 DRG1 DSCR9 DSEL DTWD2 DTX3 DUS3L DUSP1 DUSP19 DUSP2 DUSP21 DUSP3
DUSP5 DVL3 DYNC1H1 DYNC1I2 DYNC1LI1 DYNLL2 DYNLRB1 DYNLRB2 DYNLT2B DYRK1B DYRK2 DYRK3 DYSF E2F1 E2F2 E2F3 E2F7 EAPP EBAG9 EBF1 EBI3 EBP EBPL ECHDC1 ECM1
ECT2 EDA2R EDAR EDC3 EDDM3A EDDM3B EDEM1 EDEM3 EDN1 EDN3 EDNRB EEF1A2 EEF2 EEF2K EEFSEC EEIG1 EFHB EFHD2 EFNA1 EFNA3 EFNA4 EFNB1 EFNB3 EFS EGF
EGFL6 EGFL8 EGLN2 EGLN3 EGR2 EHF EHHADH EHMT1 EHMT2 EID1 EID2B EIF1B EIF2AK2 EIF2AK3 EIF2B5 EIF3E EIF3F EIF3G EIF3J EIF4A2 EIF4EBP3 EIF4ENIF1 EIF5A2 ELAC2 ELAVL4
ELF1 ELF2 ELF5 ELL3 ELMO1 ELMO2 ELOA2 ELOF1 ELOVL3 ELOVL5 EMC2 EMC3 EMID1 EML1 EML2 EML4 EMSY EMX1 EMX2 EN2 ENC1 ENDOV ENGASE ENPEP ENPP2
ENPP4 ENSA ENTPD3 ENTPD6 ENTREP3 EOLA1 EOLA1-DT EOLA2 EOMES EPAS1 EPB41 EPB41L1 EPB41L4A EPB41L4B EPB41L5 EPB42 EPC1 EPCIP EPG5 EPHA10 EPHA3 EPHA7 EPHA8 EPHB1 EPHB3
EPHX1 EPHX4 EPOR EPPIN EPRS1 EPS15 EPS8L3 ERAL1 ERBB2 ERBIN ERC2 ERCC1 ERCC2 ERCC6 EREG ERGIC1 ERGIC2 ERGIC3 ERI3 ERICH1 ERN1 ERO1B ERVFRD-1 ERVV-1 ESAM
ESCO1 ESD ESPL1 ESPN ESR1 ESR2 ESRRA ESS2 ESX1 ESYT1 ESYT3 ETF1 ETFBKMT ETFDH ETNPPL ETS2 ETS2-AS1 ETV1 ETV3L ETV4 ETV5 EVI2A EVI5 EVX1 EXOC2
EXOC6 EXOSC10 EXOSC3 EXOSC6 EXT1 EXT2 EYA3 EZH1 F10 F11 F11R F13A1 F2 F2RL1 FAAP100 FABP1 FABP3 FABP5 FABP6 FABP7 FADD FADS2 FAF1 FAF2 FAH
FAHD2A FAHD2B FAIM FAIM2 FAM106A FAM107B FAM110D FAM111A FAM111B FAM120AOS FAM120C FAM124A FAM124B FAM131A FAM131B FAM13B FAM151A FAM161A FAM163A FAM167A FAM171A1 FAM177A1 FAM180A FAM181A FAM181B
FAM185A FAM187B FAM209A FAM20B FAM218A FAM219B FAM226A FAM241A FAM241B FAM27E5 FAM32A FAM3B FAM3D FAM43A FAM50A FAM50B FAM53C FAM89A FAM91A1 FAM99A FANCD2 FANCF FAR1 FARSA FAS
FASLG FAT2 FAXDC2 FBL FBLIM1 FBLN5 FBRS FBXL17 FBXL18 FBXL5 FBXO17 FBXO3 FBXO33 FBXO38 FBXO39 FBXO40 FBXO5 FBXO7 FBXW10B FBXW12 FBXW2 FBXW7 FBXW8 FBXW9 FCER1G
FCER2 FCGR2B FCGR2C FCHO1 FCHSD2 FCN1 FCN3 FCRL6 FCRLA FCRLB FDPS FDXR FECH FER1L6 FER1L6-AS1 FETUB FEZ1 FEZF1 FFAR1 FFAR2 FFAR4 FGA FGD4 FGD5 FGF1
FGF10 FGF12 FGF13 FGF14 FGF16 FGF2 FGF23 FGF4 FGF5 FGF6 FGF9 FGFBP1 FGFR4 FGGY FGL1 FHIP2B FHIT FIGN FIGNL1 FJX1 FKBP11 FKBP4 FKBP5 FLI1 FLJ40194
FLJ42393 FLJ42627 FLNB FLRT1 FLRT2 FLT1 FLT3LG FLT4 FLVCR2 FMC1 FMO5 FMR1 FN1 FNDC3B FNDC5 FOLH1 FOLR1 FOXA2 FOXC2 FOXD1 FOXD2 FOXD4L1 FOXD4L4 FOXE3 FOXF2
FOXH1 FOXI1 FOXJ3 FOXL2 FOXO1 FOXO4 FOXQ1 FOXRED1 FOXS1 FPR2 FPR3 FRA10AC1 FRAS1 FREM2 FRG2 FRK FRMD3 FRMD4A FRMPD1 FRRS1 FSCN3 FSD1L FST FSTL3 FSTL5
FTL FTSJ1 FUNDC1 FURIN FUT3 FUT6 FUZ FXN FXR2 FXYD5 FXYD6 FXYD7 FYN FYTTD1 FZD1 FZD2 FZD5 FZD7 FZD9 FZR1 G0S2 G2E3 G3BP1 G3BP2 GAB2
GAB3 GAB4 GABARAP GABBR1 GABRA2 GABRA3 GABRB3 GABRE GABRG1 GABRG2 GABRG3 GABRP GABRR1 GAD1 GAD2 GADD45G GALE GALK2 GALNT10 GALNT12 GALNT16 GALNT17 GALNT5 GALNT8 GALNTL5
GALR3 GAN GAR1 GAREM1 GARIN1B GARIN2 GARIN3 GARIN4 GARIN6 GARS1 GAS2L1 GAS2L2 GAS2L3 GAS6 GAS6-AS1 GAS7 GAS8-AS1 GATA2 GATA6 GATAD1 GATAD2A GATAD2B GATB GATM GBA1
GBA2 GBP6 GBX2 GCA GCAT GCC2 GCCD3 GCK GCNA GCNT2 GCSAM GCSH GDAP1L1 GDF11 GDF15 GDF3 GDPD2 GDPD3 GDPD4 GDPD5 GEM GEMIN4 GEMIN6 GET1 GFM1
GFOD2 GFPT1 GFPT2 GFRA2 GFRA3 GFUS GGT1 GGT2P GGT5 GH1 GH2 GHR GHRH GHRHR GHRL GHSR GIGYF2 GIMAP1 GIMAP2 GIMAP7 GIMAP8 GIN1 GINS3 GINS4 GIP
GIPC1 GIPC2 GIPR GJA1 GJA3 GJA4 GJA5 GJA8 GJB2 GJB4 GJB5 GJC1 GJD4 GLB1L3 GLCCI1 GLCE GLDC GLDN GLG1 GLI1 GLI3 GLIPR1 GLIS1 GLO1 GLP2R
GLRA1 GLRA2 GLRA3 GLRX3 GLS2 GLT1D1 GLT6D1 GLT8D2 GLYAT GMCL1 GMDS GMFB GMPPA GNA13 GNAL GNAS GNAT1 GNAT2 GNAZ GNB1 GNB4 GNG7 GNG8 GNPNAT1 GNPTG
GNS GOLGA1 GOLGA2 GOLGA5 GOLGB1 GOLM1 GOPC GORASP2 GOSR1 GOSR2 GOT1 GOT2 GP1BA GP2 GPA33 GPAA1 GPATCH1 GPATCH3 GPATCH8 GPBAR1 GPBP1L1 GPC5 GPD1 GPHA2 GPHB5
GPI GPM6A GPR101 GPR119 GPR12 GPR137B GPR139 GPR149 GPR15 GPR151 GPR162 GPR17 GPR179 GPR18 GPR180 GPR25 GPR37 GPR37L1 GPR45 GPR6 GPR65 GPR78 GPR82 GPR84 GPRASP1
GPRC5B GPRC5C GPRIN3 GPSM1 GPSM2 GPX2 GPX5 GPX6 GPX7 GRAMD2A GRAP2 GRB10 GRB14 GRB7 GREB1 GREM1 GRHL1 GRHL2 GRHL3 GRIA1 GRIA2 GRID2 GRIK2 GRIK4 GRIN2B
GRIN3B GRK6 GRM1 GRM4 GRN GRP GRPR GRWD1 GSC GSDMB GSDMD GSG1 GSG1L GSK3A GSKIP GSTA2 GSTA3 GSTA4 GSTM5 GSTO1 GSTO2 GSX1 GSX2 GTF2B GTF2E2
GTF2F1 GTF2F2 GTF2H2 GTF2H4 GTF2I GTF2IRD2 GTF2IRD2B GTF3A GTF3C3 GTF3C5 GTF3C6 GTPBP4 GTSF1 GTSF1L GUCA1B GUCA2A GUCY1A1 GUCY1B2 GUCY2C GUCY2D GUK1 GULP1 GYG1 GYPC GZMB
H1-0 H1-6 H1-7 H1-9P H2AX H2BC1 H2BW1 H3C6 HABP4 HACD2 HACD4 HACE1 HACL2 HAL HAND2 HAO2 HAP1 HAPLN1 HAPLN2 HAUS3 HAUS6 HAUS7 HAUS8 HBB HBD
HBE1 HBEGF HBG1 HBP1 HBQ1 HBZ HCAR1 HCAR2 HCAR3 HCCS HCFC1 HCG9 HCK HCLS1 HCRTR1 HDAC1 HDAC2 HDAC5 HDAC9 HDC HDGFL1 HDGFL3 HDHD5 HDLBP HDX
HEBP1 HECW1 HELLS HELZ HEPH HERC4 HERC6 HES7 HEY2 HEYL HGD HGF HHAT HHATL HHIP HIC1 HIC2 HID1 HIF1AN HIF3A HIGD1B HIKESHI HIPK1 HIPK2 HIPK4
HIVEP2 HIVEP3 HJURP HK1 HK2 HK3 HKDC1 HLA-DMA HLA-DMB HLA-DOB HLA-DPA1 HLA-DQB1 HLA-DQB2 HLA-DRA HLCS HLTF HM13 HMGB1 HMGB2 HMGB3 HMGB4 HMGCR HMGN5 HMGXB4 HMHB1
HMOX1 HMX2 HNF1B HNF4A HNMT HNRNPA1 HNRNPAB HNRNPC HNRNPL HNRNPM HNRNPU HNRNPUL1 HORMAD2 HOXA1 HOXA10 HOXA13 HOXA2 HOXA3 HOXA6 HOXA7 HOXA9 HOXB1 HOXB2 HOXB3 HOXB5
HOXB6 HOXB8 HOXC10 HOXC4 HOXC5 HOXC6 HOXC8 HOXD1 HOXD10 HOXD12 HOXD13 HOXD3 HOXD8 HOXD9 HPCAL1 HPCAL4 HPD HPDL HPF1 HPN HPRT1 HPSE HPSE2 HPX HRG
HRH1 HRH3 HRK HRNR HS3ST1 HS3ST3A1 HS3ST4 HS6ST3 HSD11B2 HSD17B1 HSD17B10 HSD17B11 HSD17B12 HSD17B14 HSD17B4 HSD17B7 HSFX1 HSH2D HSP90B1 HSPA12B HSPA13 HSPA1B HSPA5 HSPA6 HSPA9
HSPB3 HSPG2 HTATSF1 HTR1B HTR2A HTR3A HTRA1 HUS1 HYDIN HYI HYLS1 HYOU1 IBA57 IBTK ICA1 ICAM3 ICAM5 IDH1 IDH3B IDI2-AS1 IDNK IDO2 IER3IP1 IFIH1 IFIT1B
IFIT2 IFIT3 IFITM1 IFITM2 IFNA1 IFNA5 IFNAR2 IFNW1 IFT172 IFT22 IFT27 IFT38 IFT56 IFT70A IFT70B IFT88 IFTAP IGBP1 IGDCC3 IGF2 IGF2BP1 IGFBP2 IGFBP3 IGFBP5 IGFBP6
IGFBP7 IGFL3 IGFL4 IGLL1 IGSF1 IGSF10 IGSF21 IGSF9 IKBKE IKBKE-AS1 IKZF1 IKZF4 IL10 IL10RB IL11RA IL12A IL12B IL12RB1 IL12RB2 IL13 IL13RA2 IL16 IL17A IL17F IL17RE
IL18BP IL19 IL1R2 IL1RAPL2 IL1RN IL20 IL20RA IL20RB IL21R IL22RA1 IL23A IL25 IL27 IL2RG IL3 IL31 IL31RA IL32 IL33R IL36A IL36G IL37 IL38 IL5RA IL6
IL6R IL6ST IL7 IL9 ILDR2 ILF2 ILF3 ILKAP IMMP2L IMPACT IMPDH2 INAVA ING3 ING4 INHBA INHBE INIP INO80 INO80C INPP1 INPP4A INPP5B INPP5D INPP5E INPP5F
INSC INSIG1 INSL5 INSL6 INSR INTS14 INTS2 INTS8 IP6K1 IP6K2 IPO4 IPO5 IPO9 IQCN IQSEC3 IQUB IRAG1 IRAG2 IREB2 IRF1 IRF2 IRF4 IRF6 IRF9 IRS4
IRX3 IRX5 ISCA1 ISG15 ISG20 ISL1 ISL2 ISLR ISM2 ISX ITFG2 ITGA10 ITGA2B ITGA3 ITGA4 ITGA5 ITGA6 ITGA7 ITGA8 ITGAE ITGAM ITGAV ITGB1BP2 ITGB3 ITGB4
ITGB7 ITGBL1 ITIH1 ITIH3 ITIH4 ITIH5 ITLN2 ITM2C ITPA ITPR1 ITPRID1 ITSN2 IVD IVL IVNS1ABP IWS1 IYD IZUMO1 JADE1 JAKMIP1 JAKMIP3 JAM2 JAML JARID2 JMJD1C
JPH1 JPH2 JPT2 JSRP1 JTB JUN JUP KALRN KANK2 KANK3 KASH5 KAT6A KAT7 KATNBL1 KAZALD1 KAZN KBTBD2 KBTBD6 KBTBD8 KCNA1 KCNA10 KCNA2 KCNA6 KCNAB1 KCNB1
KCNC3 KCND1 KCND2 KCND3 KCNE1 KCNE2 KCNE3 KCNE4 KCNE5 KCNG2 KCNG4 KCNH4 KCNH5 KCNH6 KCNH7 KCNH8 KCNIP1 KCNIP2 KCNIP3 KCNIP4 KCNJ15 KCNJ2 KCNJ4 KCNJ5 KCNK1
KCNK10 KCNK18 KCNK2 KCNK4 KCNK5 KCNK7 KCNMB2 KCNMB3 KCNN3 KCNN4 KCNQ1DN KCNQ3 KCNQ5 KCNS1 KCNS2 KCNV1 KCTD1 KCTD12 KCTD14 KCTD17 KCTD3 KDF1 KDM3B KDM4A KDM4B
KDM5A KDM5B KDM5C KDM8 KEL KHDC3L KHDC4 KHDRBS1 KHDRBS3 KHSRP KIAA0040 KIAA0232 KIAA1217 KIAA1549L KIDINS220 KIF13B KIF16B KIF21B KIF22 KIF25 KIF25-AS1 KIF2C KIF3A KIF6 KIF7
KIFBP KIFC1 KIR2DL4 KIR3DX1 KIRREL1 KISS1 KIZ KLF13 KLF15 KLF17 KLF5 KLHDC1 KLHDC7A KLHDC9 KLHL13 KLHL14 KLHL22 KLHL23 KLHL25 KLHL26 KLHL3 KLHL35 KLHL4 KLHL5 KLHL6
KLK12 KLK13 KLK15 KLK2 KLK6 KLK9 KLKB1 KLRC3 KMT2B KMT2D KMT5C KNG1 KPNA5 KPNB1 KPTN KRABD4 KRABD5 KREMEN1 KRR1 KRT10 KRT13 KRT14 KRT15 KRT17 KRT19
KRT20 KRT222 KRT23 KRT27 KRT28 KRT3 KRT31 KRT32 KRT33A KRT33B KRT34 KRT35 KRT4 KRT5 KRT7 KRT72 KRT74 KRT75 KRT81 KRT82 KRT84 KRT85 KRT86 KRT9 KRTAP1-3
KRTAP10-12 KRTAP10-2 KRTAP10-3 KRTAP10-4 KRTAP10-5 KRTAP10-6 KRTAP10-7 KRTAP10-9 KRTAP12-1 KRTAP12-2 KRTAP3-1 KRTAP5-10 KRTAP5-6 KRTAP5-9 KRTAP8-1 KRTAP9-2 KRTAP9-3 KRTCAP3 KRTDAP KSR1 KU-MEL-3 KXD1 KY L1CAM-AS1 L3MBTL2
LACRT LAIR2 LALBA LAMA3 LAMB1 LAMB2 LAMC2 LAMP3 LAMTOR3 LANCL2 LARP1 LARP4B LARP7 LASP1 LATS2 LBHD1 LCE1A LCE1B LCE5A LCK LCN8 LCOR LCORL LCP1 LCP2
LDAH LDB1 LDHAL6A LDHC LDLR LDLRAD1 LDLRAD2 LDLRAD4 LDOC1 LEAP2 LEFTY1 LELP1 LEMD2 LENEP LENG1 LEO1 LGALS12 LGALS14 LGALS3 LGALS3BP LGALS9 LGI1 LGR4 LGR6 LHFPL2
LHFPL4 LHFPL7 LHX2 LHX6 LHX9 LIFR LILRA1 LILRB4 LIM2 LIMA1 LIMD1 LIMK2 LIMS3 LIN28A LIN7A LIN7B LIN7C LINC00052 LINC00114 LINC00173 LINC00242 LINC00272 LINC00305 LINC00311 LINC00312
LINC00324 LINC00336 LINC00452 LINC00467 LINC00471 LINC00477 LINC00479 LINC00482 LINC00487 LINC00488 LINC00523 LINC00544 LINC00574 LINC00649 LINC00851 LINC00852 LINC00898 LINC00955 LINC01101 LINC01270 LINC01446 LINC01547 LINC01549 LINC01558 LINC01559
LINC01561 LINC01567 LINC01620 LINC01951 LINC01973 LINC02072 LINC02370 LINC02520 LINC02694 LINC02868 LINC02870 LINC02872 LINC02873 LINC02897 LINC02905 LINC02910 LINC02915 LINC03042 LINC03043 LINC03122 LINGO4 LIPA LIPE LITAF LIX1L
LLGL1 LMAN2L LMBR1 LMCD1 LMF1 LMNB1 LMNTD1 LMO3 LMO4 LMOD1 LNPEP LNPK LNX1 LOC105378085 LOC148696 LOC284009 LOC284912 LOC401261 LOC401589 LOC403312 LOC613206 LOXHD1 LOXL2 LOXL4 LPAR3
LPAR5 LPGAT1 LPIN3 LPP LRAT LRCH1 LRFN5 LRG1 LRIG2 LRIT2 LRMDA LRP1 LRP2 LRP4 LRP5 LRP5L LRP6 LRPAP1 LRPPRC LRRC10 LRRC15 LRRC17 LRRC18 LRRC25 LRRC31
LRRC32 LRRC37A5P LRRC4C LRRC52 LRRC59 LRRC73 LRRC74A LRRC74B LRRC75B LRRC8B LRRCC1 LRRK2 LRRN1 LRRN3 LRRN4 LRRTM1 LRRTM2 LRRTM3 LRTM1 LSAMP LSM11 LSM14A LSM4 LSM5 LSMEM1
LSMEM2 LSP1 LTA4H LTB4R2 LTBP1 LTBP2 LTK LTN1 LTV1 LUC7L2 LUC7L3 LUZP1 LY6E LY6G5B LY6H LY86 LYLDT1 LYPD3 LYPD4 LYPD5 LYPLA2 LYRM2 LYSMD2 LYST LYVE1
LYZL2 LZTFL1 LZTR1 LZTS1 M6PR MAB21L2 MACC1 MACO1 MACROD1 MACROD2 MAD2L1 MADD MAF MAFF MAGEA10 MAGEA11 MAGEA4 MAGEA5P MAGEB6 MAGED2 MAGED4 MAGEE2 MAGEL2 MAGI2 MAGOH
MAMDC2 MAMDC4 MAML1 MAML2 MAMLD1 MAN1C1 MAN2B2 MANBAL MANEA MANEAL MANF MAP1B MAP1LC3C MAP1S MAP2 MAP2K1 MAP2K5 MAP2K6 MAP3K11 MAP3K14 MAP3K15 MAP3K20 MAP3K7 MAP3K9 MAP4K4
MAP6 MAP6D1 MAP7D1 MAPK4 MAPK8IP1 MAPK8IP3 MAPK9 MAPKAP1 MAPKAPK2 MAPKAPK3 MAPKBP1 MAPRE1 MARCHF4 MARCKS MARCO MARK2 MARK2P21 MARK3 MARVELD1 MARVELD3 MAS1 MASP1 MAT1A MAT2A MAT2B
